hsa-miR-4530
Homo sapiens, miRTarBase

Content: experimentally tested microRNA to target interactions; genes are those of the organism named

Repressed targets with strong evidence (1):
- RTEL1 (regulator of telomere elongation helicase 1): Immunofluorescence, Luciferase reporter assay, qRT-PCR, Western blotting (site GGCUCUCUAAUAAAGCUGCUGGC); PMID 33200790

Weak evidence from HITS-CLIP, PMID 19536157 (22):
- FAM131B (family with sequence similarity 131 member B)
- GPR132 (G protein-coupled receptor 132)
- SDHAF2 (succinate dehydrogenase complex assembly factor 2)
- TRAF2 (TNF receptor associated factor 2)
- MRPL45 (mitochondrial ribosomal protein L45)
- LDLRAD4 (low density lipoprotein receptor class A domain containing 4)
- ZNF154 (zinc finger protein 154)
- ZSCAN16 (zinc finger and SCAN domain containing 16)
- GPR146 (G protein-coupled receptor 146)
- FUT4 (fucosyltransferase 4)
- SHROOM3 (shroom family member 3)
- DGKE (diacylglycerol kinase epsilon)
- NCAN (neurocan)
- KREMEN1 (kringle containing transmembrane protein 1)
- VMA12 (vacuolar ATPase assembly factor VMA12)
- BTBD9 (BTB domain containing 9)
- GRID1 (glutamate ionotropic receptor delta type subunit 1)
- MVK (mevalonate kinase)
- C8A (complement C8 alpha chain)
- PTPRF (protein tyrosine phosphatase receptor type F)
- DNAJC28 (DnaJ heat shock protein family (Hsp40) member C28)
- VHLL (VHL like)

Weak evidence from HITS-CLIP, PMID 21572407 (1):
- PCDH7 (protocadherin 7)

Weak evidence from HITS-CLIP, PMID 23313552 (5):
ACOT9 H2BC11 RBM12B RPP25 ZNF208

Weak evidence from HITS-CLIP, PMID 23824327 (26):
LRRC47, STK4, MYLK4, EIF4EBP2, EMC7, DZIP1L, PTCH1, ATP6V1A, ZFP91, FAM107A, EPOR, ARL4C, ALG9, SUGT1, ATAT1, MPRIP, CD3D, RNF217, CATSPER4, SSR3, SLFN12L, C3orf36, NLRP12, PHF3, RSRC1,
ZFP30

Weak evidence from HITS-CLIP, PMID 24906430 (1):
GPRC5A

Weak evidence from HITS-CLIP, PMID 27418678 (1):
LCOR

Weak evidence from HITS-CLIP, PMID 28735896 (1):
- ARHGAP19-SLIT1 (ARHGAP19-SLIT1 readthrough (NMD candidate))

Weak evidence from PAR-CLIP, HITS-CLIP, PMID 21572407 (1):
SOWAHC

Weak evidence from PAR-CLIP, PMID 20371350 (5):
SP1 RPL7L1 RUNX1 PCARE ZBTB18

Weak evidence from PAR-CLIP, PMID 21572407 (7):
ANAPC13 ATXN7L3B DMPK MBD4 SALL1 STX6 ZNF566

Weak evidence from PAR-CLIP, PMID 22012620 (11):
MID1 AP5Z1 ORC4 TMEM74B SLC7A7 MIER1 KIF26B CCDC14 B3GAT2 KIFC1 FJX1

Weak evidence from PAR-CLIP, PMID 22291592 (2):
- MATCAP2 (microtubule associated tyrosine carboxypeptidase 2)
- TAPBP (TAP binding protein)

Weak evidence from PAR-CLIP, PMID 23446348 (4):
GATA6, BCL2L13, MNX1, TRUB2

Weak evidence from PAR-CLIP, PMID 23592263 (22):
- BCAM (basal cell adhesion molecule (Lutheran blood group))
- BEND4 (BEN domain containing 4)
- C9orf78 (chromosome 9 open reading frame 78)
- CALM2 (calmodulin 2)
- CDC42SE1 (CDC42 small effector 1)
- CSNK1E (casein kinase 1 epsilon)
- DUSP2 (dual specificity phosphatase 2)
- ETV7 (ETS variant transcription factor 7)
- FOS (Fos proto-oncogene, AP-1 transcription factor subunit)
- HES4 (hes family bHLH transcription factor 4)
- KMT5A (lysine methyltransferase 5A)
- LRTM2 (leucine rich repeat transmembrane protein 2)
- NCS1 (neuronal calcium sensor 1)
- PARS2 (prolyl-tRNA synthetase 2, mitochondrial)
- PFAS (phosphoribosylformylglycinamidine synthase)
- PRRT2 (proline rich transmembrane protein 2)
- SFMBT2 (Scm like with four mbt domains 2)
- SLC36A1 (solute carrier family 36 member 1)
- SLC39A9 (solute carrier family 39 member 9)
- TXNDC5 (thioredoxin domain containing 5)
- WBP2 (WW domain binding protein 2)
- ZNF34 (zinc finger protein 34)

Weak evidence from PAR-CLIP, PMID 23708386 (2):
- AATF (apoptosis antagonizing transcription factor)
- TRADD (TNFRSF1A associated via death domain)

Weak evidence from PAR-CLIP, PMID 24398324 (1):
- LRIG2 (leucine rich repeats and immunoglobulin like domains 2)

Weak evidence from PAR-CLIP, PMID 26701625 (18):
- CAPN5 (calpain 5)
- EIF1AD (eukaryotic translation initiation factor 1A domain containing)
- FGFR1 (fibroblast growth factor receptor 1)
- GMEB2 (glucocorticoid modulatory element binding protein 2)
- GNAI2 (G protein subunit alpha i2)
- HSP90AB1 (heat shock protein 90 alpha family class B member 1)
- IER2 (immediate early response 2)
- LMTK2 (lemur tail kinase 2)
- MSN (moesin)
- NCOR2 (nuclear receptor corepressor 2)
- PGAM4 (phosphoglycerate mutase family member 4)
- QSOX1 (quiescin sulfhydryl oxidase 1)
- SCN4B (sodium voltage-gated channel beta subunit 4)
- SLC7A5 (solute carrier family 7 member 5)
- SPRYD3 (SPRY domain containing 3)
- STK11 (serine/threonine kinase 11)
- TRAF7 (TNF receptor associated factor 7)
- ZBTB7B (zinc finger and BTB domain containing 7B)

Weak evidence from PAR-CLIP, PMID 27292025 (4):
ABCG8 FAM193B NLRP9 RNFT2
